Organism: Mus musculus
Source: CORUM
Purification: coimmunoprecipitation
Reference: PMID 15454084

Subunits (3):
- Fzd8 (frizzled class receptor 8): Frizzled-8
- Ryk (receptor-like tyrosine kinase): Tyrosine-protein kinase RYK 
- Wnt1 (WNT family member 1): Proto-oncogene Wnt-1 

Complex: Ryk-Wny1-Fzd8 complex
Functions: Wnt signaling pathway
